MNXR155728: Delta-9 desaturase

Reaction: Cis-octadec-9-enoyl-[acyl-carrier protein] (n-C18 1) + NADP(+) + 2 H2O = Octadecanoyl-ACP (n-C18:0ACP) + O2 + NADPH
Not balanced or not checked.
Compounds:
- Cis-octadec-9-enoyl-[acyl-carrier protein] (n-C18 1) (MNXM147065; biggM:octe_9_ACP)
- NADP(+) (MNXM5; chebi:58349), C21H25N7O17P3, charge -3, SMILES NC(=O)C1=CC=C[N+]([C@@H]2O[C@H](COP(=O)([O-])OP(=O)([O-])OC[C@H]3O[C@@H](N4C=NC5=C4N=CN=C5N)[C@H](OP(=O)([O-])[O-])[C@@H]3O)[C@@H](O)[C@H]2O)=C1
- H2O (WATER; mnx:WATER), H2O, charge 0, SMILES [H]O[H]
- Octadecanoyl-ACP (n-C18:0ACP) (MNXM3075; biggM:ocdcaACP), C29H55N2O8PS*, charge -1, SMILES [*]OP(=O)([O-])OCC(C)(C)C(O)C(=O)NCCC(=O)NCCSC(=O)CCCCCCCCCCCCCCCCC
- O2 (MNXM735438; chebi:15379), O2, charge 0, SMILES O=O
- NADPH (MNXM738702; chebi:57783), C21H26N7O17P3, charge -4, SMILES NC(=O)C1=CN([C@@H]2O[C@H](COP(=O)([O-])OP(=O)([O-])OC[C@H]3O[C@@H](N4C=NC5=C4N=CN=C5N)[C@H](OP(=O)([O-])[O-])[C@@H]3O)[C@@H](O)[C@H]2O)C=CC1

The same reaction in each source database:
- BiGG DES2_9 (Delta-9 desaturase): 2 H2O H2O + Nicotinamide adenine dinucleotide phosphate + Cis-octadec-9-enoyl-[acyl-carrier protein] (n-C18 1) = H+ + Nicotinamide adenine dinucleotide phosphate - reduced + O2 O2 + Octadecanoyl-ACP (n-C18:0ACP)
